A KEGG ortholog group

## Diseases
  Lissencephaly (H00268)

## Functional classification
  KEGG Orthology (KO) > Brite Hierarchies > Protein families: genetic information processing > Chromosome and associated proteins
  Chromosome and associated proteins > Eukaryotic type > Centrosome formation proteins > Other centrosome associated proteins

This ortholog is centrosomal protein CEP85.
KEGG ortholog K16766
Symbol: CEP85

## Genes in model organisms
  Homo sapiens (human): CEP85L, CEP85
  Mus musculus (house mouse): Cep85l, Cep85
  Rattus norvegicus (rat): Cep85l, Cep85
  Danio rerio (zebrafish): cep85l, cep85

## References
  Chmielecki J et al. Systematic screen for tyrosine kinase rearrangements identifies a novel C6orf204-PDGFRB fusion in a patient with recurrent T-ALL and an associated myeloproliferative neoplasm. Genes Chromosomes Cancer 51:54-65 (2012) doi:10.1002/gcc.20930
  Gomez-Ferreria MA et al. CEP192 interacts physically and functionally with the K63-deubiquitinase CYLD to promote mitotic spindle assembly. Cell Cycle 11:3555-8 (2012) doi:10.4161/cc.21574
